AndF, Dioxygenase (MITE MITE0000361; uniprot A0A097ZPD9, genpept BAP81860.1)

Organism: Aspergillus stellatus
Cluster: anditomin (MIBiG BGC0002612)
Cofactors: Ascorbic acid, a-Ketoglutaric acid, Fe
Nonheme iron-dependent dioxygenase

Reaction 1: dehydrogenation, dioxygenation, ring expansion. Oxidative rearrangement as the terminal step in the anditomin biosynthetic pathway
  CC1(C)OC(=O)C=C[C@@]2(C)C1CC[C@@]13C[C@@]4(C)C[C@H]5C(=O)OC[C@]51[C@@](C)(CC23)C4=O => C=C1[C@@H]2C(=O)[C@]3(C)C[C@@H]4C(=O)OC[C@]14[C@@]1(CCC4C(C)(C)OC(=O)C=C[C@]4(C)C21)C3 (Converts Andilesin C into the final product Anditomin.)
  reaction SMARTS: [#6@@]123/[#6]/[#6@@]4(-[#6])-[#6]-[#6@@]5\[#6](=[#8])-[#8]-[#6]\[#6@@]-1-5-[#6@](\[#6])(-[#6]-4=[#8])-[#6]-[#6]-2-[#6@]1(/[#6])-[#6](-[#6@@](-[#8]-[#6](=[#8])-[#6]=[#6]-1)(\[#6])/[#6])-[#6]-[#6]-3>>[#8]=[#6]1-[#6]=[#6]-[#6@]2(-[#6](-[#6]-[#6]-[#6@]34-[#6]-2-[#6@@]2\[#6](-[#6@]5-3-[#6@@](\[#6](-[#8]-[#6]\5)=[#8])-[#6]-[#6@](-[#6]-2=[#8])(-[#6])/[#6]/4)=[#6])-[#6@](/[#6])(\[#6])-[#8]-1)/[#6]
  evidence: In vitro assay; doi:10.1021/ja508127q

References: doi:10.1021/ja508127q